Negative regulation of Wnt signaling pathway enabled by irf2bpl Drer
Organism: Danio rerio
Type: Gene Ontology causal activity model
Gene products: irf2bpl

Activities:
1. activity of irf2bpl [mutant phenotype: PMID 35044823]
   is causally upstream of or within swimming behavior [mutant phenotype: PMID 35044823]
2. activity of irf2bpl [mutant phenotype: PMID 35044823]
   is causally upstream of or within negative regulation of Wnt signaling pathway [mutant phenotype: PMID 35044823]